Text mining of the figure suggests these Homo sapiens genes: FOSL2, JUNB, FOS, FOSL1, MITF, JUN, OSCAR, TNF, SPI1, FOSB, JUND, TNFRSF1A, IL1A, IL1B

Caption: Sustained inflammation leads to activation of osteoclast differentiation through proinflammatory cytokines TNFα and IL1, followed by MAP Kinase and Calcium signaling. Reactive Oxygen Species (ROS) play a major role in activation of MAP Kinase. OSCAR is an important receptor on the membrane that causes signal transduction via calcium-signaling. AP1 and PU.1, two important transcription factors, integrate multiple signals and induce expression of osteoclastogenesis-specific genes.
Paper: Transcriptomic meta-analysis reveals up-regulation of gene expression functional in osteoclast differentiation in human septic shock. Samanwoy Mukhopadhyay, et al. PLoS One. 2017;12(2):e0171689. PMC5310888, Fig 5
Pathway figure: Transcriptomic meta-analysis reveals up-regulation of gene expression functional in osteoclast differentiation in human septic shock
